(2E,6E)-farnesyl diphosphate = (Z)-alpha-bisabolene + diphosphate
Rhea reaction RHEA:68532

Left side:
- (2E,6E)-farnesyl diphosphate [2-trans,6-trans-farnesyl diphosphate(3−)]: CHEBI:175763; formula C15H25O7P2, charge -3; SMILES CC(C)=CCC/C(C)=C/CC/C(C)=C/COP(=O)([O-])OP(=O)([O-])[O-]
Right side:
- (Z)-alpha-bisabolene [(Z)-α-bisabolene]: CHEBI:49241; formula C15H24, charge 0; SMILES CC(C)=CC/C=C(/C)C1CC=C(C)CC1
- diphosphate [diphosphate(3−)]: CHEBI:33019; formula HO7P2, charge -3; SMILES O=P([O-])([O-])OP(=O)([O-])O
Reaction SMILES (left to right): CC(C)=CCC/C(C)=C/CC/C(C)=C/COP(=O)([O-])OP(=O)([O-])[O-]>>CC(C)=CC/C=C(/C)C1CC=C(C)CC1.O=P([O-])([O-])OP(=O)([O-])O
Status: approved, chemically balanced.

Enzymes curated in Swiss-Prot (1 proteins, 1 organisms):
- Solanum habrochaites (Wild tomato) (Lycopersicon hirsutum): TPS14a, Sesquiterpene synthase 14a (G8H5M9; physiological direction left-to-right; experimental; PMID:21818683)

Literature: PMID:21818683
